Curated chemical-gene interactions, Comparative Toxicogenomics Database
Organism: Rattus norvegicus

The compound results in increased phosphorylation of protein:
- Mapk1, Mapk3 (PMID 15550506)

The compound results in increased expression of protein:
- Nppa (PMID 18378355)

Interactions in context:
- 1,2-bis(2-aminophenoxy)ethane N,N,N',N'-tetraacetic acid acetoxymethyl ester inhibits the reaction [[the compound results in increased activity of ADRA1A protein] which results in increased transport of Glucose] (PMID 15550506)
- 1-(6-((3-methoxyestra-1,3,5(10)-trien-17-yl)amino)hexyl)-1H-pyrrole-2,5-dione inhibits the reaction [[the compound results in increased activity of ADRA1A protein] which results in increased transport of Glucose] (PMID 15550506)
- 2-(1-(3-dimethylaminopropyl)-5-methoxyindol-3-yl)-3-(1H-indol-3-yl)maleimide inhibits the reaction [[the compound results in increased activity of ADRA1A protein] which results in increased transport of Glucose] (PMID 15550506)
- 2-(4-morpholinyl)-8-phenyl-4H-1-benzopyran-4-one inhibits the reaction [[the compound results in increased activity of ADRA1A protein] which results in increased transport of Glucose] (PMID 15550506)
- 4-(4-fluorophenyl)-2-(4-hydroxyphenyl)-5-(4-pyridyl)imidazole inhibits the reaction [[the compound results in increased activity of ADRA1A protein] which results in increased transport of Glucose] (PMID 15550506)
- ADRA1A protein promotes the reaction [the compound results in increased expression of NPPA protein] (PMID 18378355)
- the compound binds to and results in increased activity of ADRA1A protein (PMID 15550506)
- [the compound results in increased activity of ADRA1A protein] which results in increased transport of Glucose (PMID 15550506)
- Prazosin inhibits the reaction [[the compound results in increased activity of ADRA1A protein] which results in increased transport of Glucose] (PMID 15550506)
- the compound promotes the reaction [Isoproterenol results in increased expression of LPL mRNA] (PMID 9032464)
- 2-(2-amino-3-methoxyphenyl)-4H-1-benzopyran-4-one inhibits the reaction [the compound results in increased phosphorylation of MAPK1 protein] (PMID 15550506)
- 2-(2-amino-3-methoxyphenyl)-4H-1-benzopyran-4-one inhibits the reaction [the compound results in increased phosphorylation of MAPK3 protein] (PMID 15550506)

Effects on cell and tissue processes:
- the compound results in increased positive regulation of cytosolic calcium ion concentration, in Tail, Arteries (PMID 11964372)
- Dinitrophenols inhibits the reaction [the compound results in increased positive regulation of cytosolic calcium ion concentration], in Tail, Arteries (PMID 11964372)
- Oligomycins inhibits the reaction [the compound results in increased positive regulation of cytosolic calcium ion concentration], in Tail, Arteries (PMID 11964372)
- Verapamil inhibits the reaction [the compound results in increased positive regulation of cytosolic calcium ion concentration], in Tail, Arteries (PMID 11964372)
- 2-aminoethyl diphenylborinate inhibits the reaction [the compound results in increased positive regulation of vasoconstriction], in Tail, Arteries (PMID 11964372)
- Antimycin A inhibits the reaction [the compound results in increased positive regulation of vasoconstriction], in Tail, Arteries (PMID 11964372)
- arsenic acid inhibits the reaction [the compound results in increased positive regulation of vasoconstriction], in Tail, Arteries (PMID 11964372)
- the compound results in increased positive regulation of vasoconstriction, in Tail, Arteries (PMID 11964372)
- Cyanides inhibits the reaction [the compound results in increased positive regulation of vasoconstriction], in Tail, Arteries (PMID 11964372)
- Dinitrophenols inhibits the reaction [the compound results in increased positive regulation of vasoconstriction], in Tail, Arteries (PMID 11964372)
- Rotenone inhibits the reaction [the compound results in increased positive regulation of vasoconstriction], in Tail, Arteries (PMID 11964372)
- [Verapamil co-treated with Thapsigargin] inhibits the reaction [the compound results in increased positive regulation of vasoconstriction], in Tail, Arteries (PMID 11964372)
- Verapamil inhibits the reaction [the compound results in increased positive regulation of vasoconstriction], in Tail, Arteries (PMID 11964372)
- the compound results in increased regulation of blood pressure, in Blood Vessels (PMID 1685570, 2861275)
- Nifedipine inhibits the reaction [the compound results in increased regulation of blood pressure], in Blood Vessels (PMID 1685570)
- 2-aminoethyl diphenylborinate inhibits the reaction [the compound affects regulation of cytosolic calcium ion concentration], in Tail, Arteries (PMID 11964372)
- Antimycin A inhibits the reaction [the compound affects regulation of cytosolic calcium ion concentration], in Tail, Arteries (PMID 11964372)
- arsenic acid inhibits the reaction [the compound affects regulation of cytosolic calcium ion concentration], in Tail, Arteries (PMID 11964372)
- the compound affects regulation of cytosolic calcium ion concentration, in Tail, Arteries (PMID 11964372)
- Cyanides inhibits the reaction [the compound affects regulation of cytosolic calcium ion concentration], in Tail, Arteries (PMID 11964372)
- Dinitrophenols inhibits the reaction [the compound affects regulation of cytosolic calcium ion concentration], in Tail, Arteries (PMID 11964372)
- Rotenone inhibits the reaction [the compound results in increased regulation of cytosolic calcium ion concentration], in Tail, Arteries (PMID 11964372)
- [Verapamil co-treated with Thapsigargin] inhibits the reaction [the compound affects regulation of cytosolic calcium ion concentration], in Tail, Arteries (PMID 11964372)
- the compound results in increased vasoconstriction, in Blood Vessels (PMID 2861275, 2993928)
- Nitrendipine inhibits the reaction [the compound results in increased vasoconstriction], in Blood Vessels (PMID 2861275)
- [Phenoxybenzamine co-treated with Nifedipine] promotes the reaction [the compound results in increased vasoconstriction], in Blood Vessels (PMID 2993928)
- Phenoxybenzamine inhibits the reaction [the compound results in increased vasoconstriction], in Blood Vessels (PMID 2993928)

Compound: cirazoline (MeSH C014282)
